# NADP-dependent malic enzyme (maeB, PA5046); also called NADP-ME

Organism: Pseudomonas aeruginosa PAO1
General function: Involved in oxidoreductase activity
Specific function: (S)-malate + NADP(+) = pyruvate + CO(2) + NADPH

## Pathways
Carbon fixation in photosynthetic organisms (pae00710); Metabolic pathways (pae01100); Microbial metabolism in diverse environments (pae01120); Pyruvate metabolism (pae00620)

## Metabolites
Carbon dioxide; Hydrogen ion; L-Malic acid; NADP; NADPH; Pyruvic acid

## Gene Ontology
Function: acyltransferase activity; binding; catalytic activity; cation binding; ion binding; metal ion binding; NAD or NADH binding; nucleotide binding; oxidoreductase activity; oxidoreductase activity, acting on CH-OH group of donors; oxidoreductase activity, acting on the CH-OH group of donors, NAD or NADP as acceptor; transferase activity; transferase activity, transferring acyl groups; transferase activity, transferring acyl groups other than amino-acyl groups
Process: metabolic process; oxidation reduction